RHEA:64792: lysine 6-dehydrogenase

Enzyme classification: EC 1.4.1.18, lysine 6-dehydrogenase
Equation: L-lysine + NADP(+) = L-1-piperideine-6-carboxylate + NH4(+) + NADPH + 2 H(+)
Left side:
- L-lysine [L-lysinium(1+)]: CHEBI:32551; formula C6H15N2O2, charge 1; SMILES [NH3+]CCCC[C@H]([NH3+])C(=O)[O-]
- NADP(+) [NADP(3−)]: CHEBI:58349; formula C21H25N7O17P3, charge -3; SMILES NC(=O)c1ccc[n+]([C@@H]2O[C@H](COP(=O)([O-])OP(=O)([O-])OC[C@H]3O[C@@H](n4cnc5c(N)ncnc54)[C@H](OP(=O)([O-])[O-])[C@@H]3O)[C@@H](O)[C@H]2O)c1
Right side:
- L-1-piperideine-6-carboxylate [(S)-1-piperideine-6-carboxylate]: CHEBI:58769; formula C6H8NO2, charge -1; SMILES O=C([O-])[C@@H]1CCCC=N1
- NH4(+) [ammonium]: CHEBI:28938; formula H4N, charge 1; SMILES [NH4+]
- NADPH [NADPH(4−)]: CHEBI:57783; formula C21H26N7O17P3, charge -4; SMILES NC(=O)C1=CN([C@@H]2O[C@H](COP(=O)([O-])OP(=O)([O-])OC[C@H]3O[C@@H](n4cnc5c(N)ncnc54)[C@H](OP(=O)([O-])[O-])[C@@H]3O)[C@@H](O)[C@H]2O)C=CC1
- 2 x H(+) [hydron]: CHEBI:15378; formula H, charge 1; SMILES [H+]
Reaction SMILES (left to right): [NH3+]CCCC[C@H]([NH3+])C(=O)[O-].NC(=O)C1=CC=C[N+]([C@@H]2O[C@H](COP(=O)([O-])OP(=O)([O-])OC[C@H]3O[C@@H](N4C=NC5=C4N=CN=C5N)[C@H](OP(=O)([O-])[O-])[C@@H]3O)[C@@H](O)[C@H]2O)=C1>>[H][C@@]1(C(=O)[O-])CCCC=N1.[H][N+]([H])([H])[H].NC(=O)C1=CN([C@@H]2O[C@H](COP(=O)([O-])OP(=O)([O-])OC[C@H]3O[C@@H](N4C=NC5=C4N=CN=C5N)[C@H](OP(=O)([O-])[O-])[C@@H]3O)[C@@H](O)[C@H]2O)C=CC1.[H+].[H+]
Status: approved, chemically balanced.
Gene Ontology function: GO:0050303 L-lysine 6-dehydrogenase activity
Comment: Multi-step reaction: RHEA:64796 + RHEA:25121. Oxidative deamination of the epsilon-amino group of L-lysine to form L-2-aminoadipate-6-semialdehyde, which in turn nonenzymatically cyclizes to form L-1-piperideine-6-carboxylate.

Literature: PMID:14766574
